Melanins
Mus musculus, Comparative Toxicogenomics Database, MeSH D008543

Interactions in context:
- Melanins inhibits the reaction [Tetrachlorodibenzodioxin results in increased activity of AHR protein] (PMID 17077530)
- Melanins inhibits the reaction [Tetrachlorodibenzodioxin results in increased activity of CYP1A1 protein] (PMID 17077530)
- Melanins inhibits the reaction [Tetrachlorodibenzodioxin results in increased expression of CYP1A1 protein] (PMID 17077530)
- [Fenofibrate results in decreased expression of MC1R mRNA] which results in decreased chemical synthesis of Melanins (PMID 23872139)
- POMC protein modified form results in increased chemical synthesis of Melanins (PMID 26586997)
- Quercetin analog inhibits the reaction [POMC protein modified form results in increased chemical synthesis of Melanins] (PMID 26586997)
- [Fenofibrate results in decreased chemical synthesis of Melanins] which results in decreased expression of TYR (PMID 23872139)

Effects on cell and tissue processes:
- [2-(2-amino-3-methoxyphenyl)-4H-1-benzopyran-4-one affects melanin biosynthetic process] which results in increased abundance of Melanins, in Melanocytes, Cell Line, Tumor (PMID 28849034)
- 2-(2-amino-3-methoxyphenyl)-4H-1-benzopyran-4-one inhibits the reaction [[4-(1-phenylethyl)-1,3-benzenediol affects melanin biosynthetic process] which results in decreased abundance of Melanins], in Melanocytes, Cell Line, Tumor (PMID 30849679)
- 2-(2-amino-3-methoxyphenyl)-4H-1-benzopyran-4-one promotes the reaction [[Colforsin affects melanin biosynthetic process] which results in increased abundance of Melanins], in Melanocytes, Cell Line, Tumor (PMID 28849034)
- [4-(1-phenylethyl)-1,3-benzenediol affects melanin biosynthetic process] which results in decreased abundance of Melanins, in Melanocytes, Cell Line, Tumor (PMID 30849679)
- [ammonium peroxydisulfate affects melanin biosynthetic process] which results in decreased abundance of Melanins, in Melanocytes, Cell Line, Tumor (PMID 25584612)
- [Colforsin affects melanin biosynthetic process] which results in increased abundance of Melanins, in Melanocytes, Cell Line, Tumor (PMID 28849034)
- [lawsone affects melanin biosynthetic process] which results in decreased abundance of Melanins, in Melanocytes, Cell Line, Tumor (PMID 25584612)
- [N-(2-(4-bromocinnamylamino)ethyl)-5-isoquinolinesulfonamide affects melanin biosynthetic process] which results in decreased abundance of Melanins, in Melanocytes, Cell Line, Tumor (PMID 30849679)
- [resorcinol affects melanin biosynthetic process] which results in decreased abundance of Melanins, in Melanocytes, Cell Line, Tumor (PMID 25584612, 29621941, 30849679)
- SB 203580 inhibits the reaction [[resorcinol affects melanin biosynthetic process] which results in decreased abundance of Melanins], in Melanocytes, Cell Line, Tumor (PMID 29621941)
- [[Wortmannin co-treated with 2-(4-morpholinyl)-8-phenyl-4H-1-benzopyran-4-one] affects melanin biosynthetic process] which results in increased abundance of Melanins, in Melanocytes, Cell Line, Tumor (PMID 28849034)
- [Wortmannin co-treated with 2-(4-morpholinyl)-8-phenyl-4H-1-benzopyran-4-one] promotes the reaction [[Colforsin affects melanin biosynthetic process] which results in increased abundance of Melanins], in Melanocytes, Cell Line, Tumor (PMID 28849034)
- [6-formylindolo(3,2-b)carbazole affects melanin metabolic process] which results in increased abundance of Melanins, in Skin, Cell Line, Tumor (PMID 34856342)
- [[Acetylcysteine co-treated with 6-formylindolo(3,2-b)carbazole] affects melanin metabolic process] which results in increased abundance of Melanins, in Skin, Cell Line, Tumor (PMID 34856342)
- [[Acetylcysteine co-treated with Benzo(a)pyrene] affects melanin metabolic process] which results in increased abundance of Melanins, in Skin, Cell Line, Tumor (PMID 34856342)
- AHR protein affects the reaction [[6-formylindolo(3,2-b)carbazole affects melanin metabolic process] which results in increased abundance of Melanins], in Skin, Cell Line, Tumor (PMID 34856342)
- [Benzo(a)pyrene affects melanin metabolic process] which results in increased abundance of Melanins, in Skin, Cell Line, Tumor (PMID 34856342)
- [[diphenyleneiodonium co-treated with 6-formylindolo(3,2-b)carbazole] affects melanin metabolic process] which results in increased abundance of Melanins, in Skin, Cell Line, Tumor (PMID 34856342)
- diphenyleneiodonium promotes the reaction [[6-formylindolo(3,2-b)carbazole affects melanin metabolic process] which results in increased abundance of Melanins], in Skin, Cell Line, Tumor (PMID 34856342)
- [[[[isosakuranetin results in increased negative regulation of ERK1 and ERK2 cascade] which results in increased activity of MITF protein] which results in increased expression of DCT protein] which results in increased positive regulation of melanin biosynthetic process] which results in increased abundance of Melanins, in Cell Line, Tumor (PMID 26524968)
- [[[[isosakuranetin results in increased negative regulation of ERK1 and ERK2 cascade] which results in increased activity of MITF protein] which results in increased expression of TYRP1 protein] which results in increased positive regulation of melanin biosynthetic process] which results in increased abundance of Melanins, in Cell Line, Tumor (PMID 26524968)
- [[[[isosakuranetin results in increased negative regulation of ERK1 and ERK2 cascade] which results in increased activity of MITF protein] which results in increased expression of TYR protein] which results in increased positive regulation of melanin biosynthetic process] which results in increased abundance of Melanins, in Cell Line, Tumor (PMID 26524968)
- [1-Methyl-3-isobutylxanthine results in increased positive regulation of melanin biosynthetic process] which results in increased abundance of Melanins, in Cell Line, Tumor (PMID 38164184)
- [Bucladesine results in increased positive regulation of melanin biosynthetic process] which results in increased abundance of Melanins, in Cell Line, Tumor (PMID 38164184)
- [Colforsin results in increased positive regulation of melanin biosynthetic process] which results in increased abundance of Melanins, in Cell Line, Tumor (PMID 38164184)
- [isosakuranetin results in increased positive regulation of melanin biosynthetic process] which results in increased abundance of Melanins, in Cell Line, Tumor (PMID 26524968)
- [POMC protein results in increased positive regulation of melanin biosynthetic process] which results in increased abundance of Melanins, in Cell Line, Tumor (PMID 38164184)
- yakuchinone-A inhibits the reaction [[1-Methyl-3-isobutylxanthine results in increased positive regulation of melanin biosynthetic process] which results in increased abundance of Melanins], in Cell Line, Tumor (PMID 38164184)
- yakuchinone-A inhibits the reaction [[Bucladesine results in increased positive regulation of melanin biosynthetic process] which results in increased abundance of Melanins], in Cell Line, Tumor (PMID 38164184)
- yakuchinone-A inhibits the reaction [[Colforsin results in increased positive regulation of melanin biosynthetic process] which results in increased abundance of Melanins], in Cell Line, Tumor (PMID 38164184)
- yakuchinone-A inhibits the reaction [[POMC protein results in increased positive regulation of melanin biosynthetic process] which results in increased abundance of Melanins], in Cell Line, Tumor (PMID 38164184)
